# CNKSR1
Organism: Homo sapiens
Modification: phosphorylation
Protein name: Connector enhancer of kinase suppressor of ras 1

Substrates and sites (the sources may list a subunit or partner of the modifying enzyme):
RAF1: Thr269 [KEA; PMID 11134016]